One subsystem of OptFlux repository model iTT548, a genome-scale metabolic model of an organism that the file does not name: 140 reactions and 98 genes.

1. chorismate lyase, EC 4.1.3.40
   Chorismate => Pyruvate + 4-Hydroxybenzoate  (cytoplasm)

2. Polyisopentenylpyrolinate:4-hydroxybenzoate nonaprenyltransferase, EC 2.5.1.39
   all-trans-Polyprenyl diphosphate + 4-Hydroxybenzoate <=> Diphosphate + 4-Hydroxy-3-polyprenylbenzoate  (cytoplasm)
   Genes: TTC0240

3. 4-hydroxy-3-polyprenylbenzoate carboxy-lyase, EC 4.1.1.-
   CO2 + 2-Polyprenylphenol <=> 4-Hydroxy-3-polyprenylbenzoate  (cytoplasm)
   Genes: TTC1553

4. 1-Deoxy-D-xylulose-5-phosphate pyruvate-lyase (carboxylating), EC 2.2.1.7
   Hydron + D-Glyceraldehyde 3-phosphate + Pyruvate => CO2 + 1-Deoxy-D-xylulose 5-phosphate  (cytoplasm)
   Genes: TTC1614

5. Thiazole synthase, EC 2.8.1.10
   L-Cysteine + Adenosine 5'-triphosphate (ATP) + 2-iminoacetate + 1-Deoxy-D-xylulose 5-phosphate => L-Alanine + Diphosphate + 2 H2O + Adenosine 5'-monophosphate (AMP) + Thiazole  (cytoplasm)
   Genes: TTC0317

6. 6-Carboxyhyxanoate:CoA ligase (AMP-forming), EC 6.2.1.14
   Adenosine 5'-triphosphate (ATP) + Coenzyme A (CoA) + Pimelate <=> Diphosphate + Adenosine 5'-monophosphate (AMP) + Pimeloyl-CoA  (cytoplasm)
   Genes: TTC1711

7. Thiazole isomerase, EC 5.3.99.10
   Thiazole => 4-Methyl-5-(2-phosphoethyl)-thiazole  (cytoplasm)

8. 2-methyl-4-amino-5-hydroxymethylpyrimidine-diphosphate:4-methyl-5-(2-phosphoethyl)- thiazole 2-methyl-4-aminopyridine-5-methenyltransferase, EC 2.5.1.3
   Hydron + 2-Methyl-4-amino-5-hydroxymethylpyrimidine diphosphate + 4-Methyl-5-(2-phosphoethyl)-thiazole => Diphosphate + Thiamine monophosphate (TMP)  (cytoplasm)
   Genes: TTC0315

9. ATP:thiamin-phosphate phosphotransferase, EC 2.7.4.16
   Adenosine 5'-triphosphate (ATP) + Thiamine monophosphate (TMP) => Adenosine 5'-diphosphate (ADP) + Thiamine diphosphate (ThPP)  (cytoplasm)
   Genes: TTC0056

10. Tetrahydrofolate:L-glutamate gamma-ligase (ADP-forming), EC 6.3.2.17
   L-Glutamate + Adenosine 5'-triphosphate (ATP) + 5,6,7,8-Tetrahydrofolate <=> Adenosine 5'-diphosphate (ADP) + Orthophosphate + THF-L-glutamate  (cytoplasm)
   Genes: TTC0975 or TTC1640

11. adenosylcobinamide-phosphate synthase, EC 6.3.1.10
   Adenosine 5'-triphosphate (ATP) + Adenosyl cobyrinate hexaamide + (R)-1-Amino-2-propanol <=> Adenosine 5'-diphosphate (ADP) + Orthophosphate + Hydron + Adenosyl cobinamide phosphate  (cytoplasm)
   Genes: TT_P0019

12. adenosylcobinamide-phosphate guanylyltransferase, EC 2.7.7.62
   Guanosine 5'-triphosphate (GTP) + Hydron + Adenosyl cobinamide phosphate => Diphosphate + Adenosine-GDP-cobinamide  (cytoplasm)
   Genes: TT_P0023

13. cobalamin [5'-phosphate] synthase, EC 2.7.8.26
   Adenosine-GDP-cobinamide + alpha-Ribazole => Hydron + Guanosine 5'-phosphate (GMP) + Cobamide coenzyme  (cytoplasm)
   Genes: TT_P0004

14. Nicotinate-nucleotide:dimethylbenzimidazole phospho-D-ribosyltransferase, EC 2.4.2.21
   Nicotinate D-ribonucleotide + Cobamide coenzyme => Hydron + Nicotinate + N1-(5-Phospho-alpha-D-ribosyl)-5,6-dimethylbenzimidazole  (cytoplasm)
   Genes: TT_P0005

15. polyprenylphenol hydroxylase, EC 1.14.13.-
   Hydron + Reduced nicotinamide adenine dinucleotide phosphate (NADPH) + 2-Polyprenylphenol + Oxygen => H2O + Nicotinamide adenine dinucleotide phosphate (NADP) + 2-polyprenyl-6-hydroxyphenol  (cytoplasm)

16. 2-polyprenyl-6-hydroxyphenol methylase, EC 2.1.1.222
   2-polyprenyl-6-hydroxyphenol + S-Adenosyl-L-methionine (SAM) => Hydron + METPPHOL + S-Adenosyl-L-homocysteine  (cytoplasm)

17. 2-methoxy-6-all-trans-polyprenylphenol hydroxylase, EC 1.14.13.-
   Hydron + Reduced nicotinamide adenine dinucleotide phosphate (NADPH) + Oxygen + METPPHOL => H2O + Nicotinamide adenine dinucleotide phosphate (NADP) + 2-Polyprenyl-6-methoxy-1,4-benzoquinone  (cytoplasm)

18. 2-Polyprenyl-6-methoxy-1,4-benzoquinone hydroxylase, EC 1.14.13.-
   Reduced nicotinamide adenine dinucleotide phosphate (NADPH) + Oxygen + 2-Polyprenyl-6-methoxy-1,4-benzoquinone => H2O + Nicotinamide adenine dinucleotide phosphate (NADP) + 3-Demethylubiquinol  (cytoplasm)

19. 3-Demethylubiquinol methylase, EC 2.1.1.64
   S-Adenosyl-L-methionine (SAM) + 3-Demethylubiquinol => Hydron + Ubiquinol + S-Adenosyl-L-homocysteine  (cytoplasm)

20. L-aspartate 1-carboxy-lyase (beta-alanine-forming), EC 4.1.1.11
   L-Aspartate + Hydron => CO2 + beta-Alanine  (cytoplasm)
   Genes: TTC0241

21. (R)-Pantoate:beta-alanine ligase (AMP-forming), EC 6.3.2.1
   Adenosine 5'-triphosphate (ATP) + beta-Alanine + (R)-Pantoate => Diphosphate + Hydron + Adenosine 5'-monophosphate (AMP) + (R)-Pantothenate  (cytoplasm)
   Genes: TTC1416

22. 5-amino-6-(5-phosphoribitylamino)uracil:NADP+ 1'-oxidoreductase, EC 1.1.1.193
   Hydron + Reduced nicotinamide adenine dinucleotide phosphate (NADPH) + 5-Amino-6-(5'-phosphoribosylamino)uracil => Nicotinamide adenine dinucleotide phosphate (NADP) + 5-Amino-6-(5'-phospho-D-ribitylamino)uracil  (cytoplasm)
   Genes: TTC0699

23. pyrimidine phosphatase, EC 3.6.1.-
   H2O + 5-Amino-6-(5'-phospho-D-ribitylamino)uracil => Orthophosphate + 5-Amino-6-(1-D-ribitylamino)uracil  (cytoplasm)

24. 5-amino-6-(D-ribitylamino)uracil butanedionetransferase, EC 2.5.1.78
   3,4-Dihydroxy-2-butanone 4-phosphate + 5-Amino-6-(1-D-ribitylamino)uracil => Orthophosphate + 2 H2O + 6,7-Dimethyl-8-(1-D-ribityl)lumazine  (cytoplasm)
   Genes: TTC1647

25. riboflavin synthase subunit alpha, EC 2.5.1.9
   2 6,7-Dimethyl-8-(1-D-ribityl)lumazine => Riboflavin (Vitamin B2) + 5-Amino-6-(1-D-ribitylamino)uracil  (cytoplasm)
   Genes: TTC0698

26. ATP:riboflavin 5'-phosphotransferase, EC 2.7.1.26
   Adenosine 5'-triphosphate (ATP) + Riboflavin (Vitamin B2) => Adenosine 5'-diphosphate (ADP) + Hydron + Flavin mononucleotide (FMN)  (cytoplasm)
   Genes: TTC0159

27. ATP:FMN adenylyltransferase, EC 2.7.7.2
   Adenosine 5'-triphosphate (ATP) + Hydron + Flavin mononucleotide (FMN) => Diphosphate + Flavin adenine dinucleotide (FAD)  (cytoplasm)
   Genes: TTC0159

28. riboflavin-5-phosphate phosphohydrolase (acid optimum), EC 3.1.3.2
   H2O + Flavin mononucleotide (FMN) => Orthophosphate + Riboflavin (Vitamin B2)  (cytoplasm)
   Genes: TTC1252

29. nitrilotriacetate monooxygenase component B, NADH-dependent flavin oxidoreductase, EC 1.14.13.-
   Hydron + Nicotinamide adenine dinucleotide (NADH) + Flavin mononucleotide (FMN) <=> Nicotinamide adenine dinucleotide (NAD) + Reduced FMN (FMNH2)  (cytoplasm)
   Genes: TTC0052 or TTC1829

30. cob(II)yrinic acid a,c-diamide reductase, EC 1.16.8.1
   Reduced FMN (FMNH2) + 2 Cob(II)yrinate diamide => 3 Hydron + Flavin mononucleotide (FMN) + 2 Cob(I)yrinate diamide  (cytoplasm)
   Genes: TT_P0018

31. ATP:cob(I)yrinic acid-a,c-diamide Cobeta-adenosyltransferase, EC 2.5.1.17
   Adenosine 5'-triphosphate (ATP) + Cob(I)yrinate diamide => Triphosphate + Adenosyl cobyrinate diamide  (cytoplasm)
   Genes: TT_P0002

32. adenosylcobyric acid synthase (glutamine-hydrolysing), EC 6.3.5.10
   4 L-Glutamine + 4 Adenosine 5'-triphosphate (ATP) + 4 H2O + Adenosyl cobyrinate diamide => 4 L-Glutamate + 4 Adenosine 5'-diphosphate (ADP) + 4 Orthophosphate + 4 Hydron + Adenosyl cobyrinate hexaamide  (cytoplasm)
   Genes: TT_P0023

33. adenosylcobyric acid:(R)-1-aminopropan-2-yl phosphate ligase, EC 6.3.1.10
   Adenosine 5'-triphosphate (ATP) + Adenosyl cobyrinate hexaamide + D-1-Aminopropan-2-ol O-phosphate => Adenosine 5'-diphosphate (ADP) + Orthophosphate + Adenosyl cobinamide phosphate  (cytoplasm)
   Genes: TT_P0019

34. 2,5-Diamino-6-hydroxy-4-(5-phosphoribosylamino)-pyrimidine 2-aminohydrolase, EC 3.5.4.26
   H2O + Hydron + 2,5-Diamino-6-(5'-phosphoribosylamino)-4-pyrimidineone => Ammonia + 5-Amino-6-(5'-phosphoribosylamino)uracil  (cytoplasm)
   Genes: TTC0699

35. Nicotinate D-ribonucleotide:diphosphate phosphoribosyltransferase, EC 2.4.2.11
   Hydron + 5-Phospho-alpha-D-ribose 1-diphosphate + Nicotinate => Diphosphate + Nicotinate D-ribonucleotide  (cytoplasm)
   Genes: TTC0252

36. Nicotinate D-ribonucleotide phosphohydrolase, EC 3.1.3.5
   H2O + Nicotinate D-ribonucleotide => Orthophosphate + Nicotinate D-ribonucleoside  (cytoplasm)
   Genes: TTC0964 or TTC1625 or TT_P0028

37. Nicotinate D-ribonucleoside:orthophosphate ribosyltransferase, EC 2.4.2.1
   Orthophosphate + Nicotinate D-ribonucleoside <=> Hydron + D-Ribose 1-phosphate + Nicotinate  (cytoplasm)
   Genes: TTC0194 or TTC1070

38. Nicotinate-nucleotide:pyrophosphate phosphoribosyltransferase (carboxylating), EC 2.4.2.19
   2 Hydron + 5-Phospho-alpha-D-ribose 1-diphosphate + Quinolinate => Diphosphate + CO2 + Nicotinate D-ribonucleotide  (cytoplasm)
   Genes: TTC0621

39. ATP:nicotinamide-nucleotide adenylyltransferase, EC 2.7.7.18
   Adenosine 5'-triphosphate (ATP) + Hydron + Nicotinate D-ribonucleotide <=> Diphosphate + Deamino-NAD+  (cytoplasm)
   Genes: TTC1421

40. deamido-NAD+:ammonia ligase (AMP-forming), EC 6.3.1.5
   Adenosine 5'-triphosphate (ATP) + Ammonia + Deamino-NAD+ => Diphosphate + Hydron + Nicotinamide adenine dinucleotide (NAD) + Adenosine 5'-monophosphate (AMP)  (cytoplasm)
   Genes: TTC1538

41. ATP:nicotinamide-nucleotide adenylyltransferase, EC 2.7.7.18
   Adenosine 5'-triphosphate (ATP) + Hydron + Nicotinamide mononucleotide => Diphosphate + Nicotinamide adenine dinucleotide (NAD)  (cytoplasm)
   Genes: TTC1421

42. 2,3-Dihydroxy-3-methylbutanoate:NADP+ oxidoreductase (isomerizing), EC 1.1.1.86
   Hydron + Reduced nicotinamide adenine dinucleotide phosphate (NADPH) + (S)-2-Acetolactate <=> Nicotinamide adenine dinucleotide phosphate (NADP) + 2,3-Dihydroxy-3-methylbutanoate  (cytoplasm)
   Genes: TTC0850

43. 2,3-Dihydroxy-3-methylbutanoate hydro-lyase, EC 4.2.1.9
   2,3-Dihydroxy-3-methylbutanoate => H2O + 3-Methyl-2-oxobutanoate  (cytoplasm)
   Genes: TTC0871

44. 5,10-Methylenetetrahydrofolate:3-methyl-2-oxobutanoate hydroxymethyltransferase, EC 2.1.2.11
   H2O + 5,10-Methylenetetrahydrofolate + 3-Methyl-2-oxobutanoate => 5,6,7,8-Tetrahydrofolate + 2-Dehydropantoate  (cytoplasm)
   Genes: TTC0039

45. 2-dehydropantoate 2-reductase, EC 1.1.1.169
   Hydron + Reduced nicotinamide adenine dinucleotide phosphate (NADPH) + 2-Dehydropantoate => Nicotinamide adenine dinucleotide phosphate (NADP) + (R)-Pantoate  (cytoplasm)

46. formate-tetrahydrofolate ligase, EC 6.3.4.3
   Adenosine 5'-triphosphate (ATP) + 5,6,7,8-Tetrahydrofolate + Formate => Adenosine 5'-diphosphate (ADP) + Orthophosphate + 5-Formyltetrahydrofolate  (cytoplasm)
   Genes: TTC1707

47. N-[(R)-4'-Phosphopantothenoyl]-L-cysteine carboxy-lyase, EC 4.1.1.36
   Hydron + (R)-4'-Phosphopantothenoyl-L-cysteine => CO2 + D-Pantetheine 4'-phosphate  (cytoplasm)
   Genes: TTC1195

48. ATP:pantetheine-4'-phosphate adenylyltransferase, EC 2.7.7.3
   Adenosine 5'-triphosphate (ATP) + Hydron + D-Pantetheine 4'-phosphate => Diphosphate + Dephospho-CoA  (cytoplasm)
   Genes: TTC0560

49. ATP:dephospho-CoA 3'-phosphotransferase, EC 2.7.1.24
   Adenosine 5'-triphosphate (ATP) + Dephospho-CoA => Adenosine 5'-diphosphate (ADP) + Hydron + Coenzyme A (CoA)  (cytoplasm)
   Genes: TTC0557

50. 1-Deoxy-D-xylulose-5-phosphate isomeroreductase, EC 1.1.1.267
   Hydron + Reduced nicotinamide adenine dinucleotide phosphate (NADPH) + 1-Deoxy-D-xylulose 5-phosphate => Nicotinamide adenine dinucleotide phosphate (NADP) + 2-C-Methyl-D-erythritol 4-phosphate  (cytoplasm)
   Genes: TTC0504

51. CTP: 2-C-Methyl-D-erythritol 4-phosphate cytidylyltransferase, EC 2.7.7.60
   Cytidine 5'-triphosphate (CTP) + Hydron + 2-C-Methyl-D-erythritol 4-phosphate => Diphosphate + 4-(Cytidine 5'-diphospho)-2-C-methyl-D-erythritol  (cytoplasm)
   Genes: TTC1815

52. ATP:4-(Cytidine 5'-diphospho)-2-C-methyl-D-erythritol 2-phosphotransferase, EC 2.7.1.148
   Adenosine 5'-triphosphate (ATP) + 4-(Cytidine 5'-diphospho)-2-C-methyl-D-erythritol => Adenosine 5'-diphosphate (ADP) + Hydron + 2-Phospho-4-(cytidine 5'-diphospho)-2-C-methyl-D-erythritol  (cytoplasm)
   Genes: TTC1816

53. (E)-4-hydroxy-3-methylbut-2-en-1-yl-diphosphate:oxidized ferredoxin oxidoreductase (hydrating), EC 1.17.7.1
   Hydron + 2-C-Methyl-D-erythritol 2,4-cyclodiphosphate + 2 Reduced ferredoxin => H2O + 1-Hydroxy-2-methyl-2-butenyl 4-diphosphate; (E)-4-Hydroxy-3-methyl-but-2-enyl diphosphate; (E)-4-Hydroxy-3-methylbut-2-en-1-yl diphosphate + 2 Oxidized ferredoxin  (cytoplasm)
   Genes: TTC1677

54. isopentenyl-diphosphate:NAD(P)+ oxidoreductase, EC 1.17.1.2
   Hydron + Reduced nicotinamide adenine dinucleotide phosphate (NADPH) + 1-Hydroxy-2-methyl-2-butenyl 4-diphosphate; (E)-4-Hydroxy-3-methyl-but-2-enyl diphosphate; (E)-4-Hydroxy-3-methylbut-2-en-1-yl diphosphate => H2O + Nicotinamide adenine dinucleotide phosphate (NADP) + Isopentenyl diphosphate  (cytoplasm)
   Genes: TTC1983

55. octaprenyl-diphosphate synthase, EC 2.5.1.90
   2-cis,6-trans-Farnesyl diphosphate + 5 Isopentenyl diphosphate <=> 5 Diphosphate + all-trans-Polyprenyl diphosphate  (cytoplasm)
   Genes: TTC1291

56. Z-farnesyl diphosphate synthase, EC 2.5.1.68
   Isopentenyl diphosphate + Geranyl diphosphate => Diphosphate + 2-cis,6-trans-Farnesyl diphosphate  (cytoplasm)
   Genes: TTC1551

57. Dimethylallyl-diphosphate:isopentenyl-diphosphate dimethylallyltranstransferase, EC 2.5.1.1
   Isopentenyl diphosphate + Dimethylallyl diphosphate => Diphosphate + Geranyl diphosphate  (cytoplasm)
   Genes: TTC1986

58. Geranyl-diphosphate:isopentenyl-diphosphate geranyltrans-transferase, EC 2.5.1.10
   Isopentenyl diphosphate + Geranyl diphosphate => Diphosphate + trans,trans-Farnesyl diphosphate  (cytoplasm)
   Genes: TTC1986

59. trans,trans-Farnesyl-diphosphate:isopentenyl-diphosphate farnesyltranstransferase, EC 2.5.1.29
   Isopentenyl diphosphate + trans,trans-Farnesyl diphosphate => Diphosphate + Geranylgeranyl diphosphate  (cytoplasm)
   Genes: TTC1986

60. protoheme IX farnesyltransferase, EC 2.5.1.-
   H2O + trans,trans-Farnesyl diphosphate + Heme => Diphosphate + Heme O  (cytoplasm)

61. Isopentenyl-diphosphate delta3-delta2-isomerase, EC 5.3.3.2
   Isopentenyl diphosphate <=> Dimethylallyl diphosphate  (cytoplasm)
   Genes: TT_P0067 or TTC0228

62. dimethyallyl diphosphate:NADP+ oxidoreductase, EC 1.17.1.2
   Hydron + Reduced nicotinamide adenine dinucleotide phosphate (NADPH) + 1-Hydroxy-2-methyl-2-butenyl 4-diphosphate; (E)-4-Hydroxy-3-methyl-but-2-enyl diphosphate; (E)-4-Hydroxy-3-methylbut-2-en-1-yl diphosphate => H2O + Nicotinamide adenine dinucleotide phosphate (NADP) + Dimethylallyl diphosphate  (cytoplasm)
   Genes: TTC1983

63. isopentenyl-diphosphate:NAD+ oxidoreductase, EC 1.17.1.2
   Hydron + Nicotinamide adenine dinucleotide (NADH) + 1-Hydroxy-2-methyl-2-butenyl 4-diphosphate; (E)-4-Hydroxy-3-methyl-but-2-enyl diphosphate; (E)-4-Hydroxy-3-methylbut-2-en-1-yl diphosphate => H2O + Nicotinamide adenine dinucleotide (NAD) + Isopentenyl diphosphate  (cytoplasm)
   Genes: TTC1983

64. dimethyallyl diphosphate:NAD+ oxidoreductase, EC 1.17.1.2
   Hydron + Nicotinamide adenine dinucleotide (NADH) + 1-Hydroxy-2-methyl-2-butenyl 4-diphosphate; (E)-4-Hydroxy-3-methyl-but-2-enyl diphosphate; (E)-4-Hydroxy-3-methylbut-2-en-1-yl diphosphate => H2O + Nicotinamide adenine dinucleotide (NAD) + Dimethylallyl diphosphate  (cytoplasm)
   Genes: TTC1983

65. Uroporphyrinogen I carboxy-lyase, EC 4.1.1.37
   Uroporphyrinogen I <=> 4 Hydron + 4 CO2 + Coproporphyrinogen I  (cytoplasm)
   Genes: TTC0232

66. Uroporphyrinogen-III carboxy-lyase, EC 4.1.1.37
   4 Hydron + Uroporphyrinogen III => 4 CO2 + Coproporphyrinogen III  (cytoplasm)
   Genes: TTC0232

67. coproporphyrinogen-III:S-adenosyl-L-methionine oxidoreductase(decarboxylating), EC 1.3.99.22
   2 S-Adenosyl-L-methionine (SAM) + Coproporphyrinogen III => 2 L-Methionine + 2 CO2 + 2 5'-Deoxyadenosine + Protoporphyrinogen IX  (cytoplasm)
   Genes: TTC0123

68. protoporphyrinogen-IX:oxygen oxidoreductase, EC 1.3.3.4
   3 Oxygen + Protoporphyrinogen IX => 3 Hydrogen peroxide + Protoporphyrin IX  (cytoplasm)
   Genes: TTC0230

69. protoheme ferro-lyase (protoporphyrin-forming), EC 4.99.1.1
   Protoporphyrin IX + Ferrous ion => 2 Hydron + Heme  (cytoplasm)
   Genes: TTC0231

70. precorrin-3B C17-methyltransferase, EC 2.1.1.131
   Hydron + S-Adenosyl-L-methionine (SAM) + Cobalt-precorrin 3 => S-Adenosyl-L-homocysteine + Cobalt-precorrin 4  (cytoplasm)
   Genes: TT_P0013

71. cobalt-precorrin-4 methyltransferase, EC 2.1.1.133
   S-Adenosyl-L-methionine (SAM) + Cobalt-precorrin 4 => S-Adenosyl-L-homocysteine + Cobalt-precorrin 5A  (cytoplasm)
   Genes: TT_P0012

72. ubiquinone/menaquinone biosynthesis methyltransferase, EC 2.1.1.201
   S-Adenosyl-L-methionine (SAM) + 2-Polyprenyl-6-methoxy-1,4-benzoquinone <=> S-Adenosyl-L-homocysteine + 2-Polyprenyl-3-methyl-6-methoxy-1,4-benzoquinone  (cytoplasm)
   Genes: TTC1503

73. 2-Polyprenyl-3-methyl-6-methoxy-1,4-benzoquinone hydroxylase, EC 1.14.13.-
   Reduced nicotinamide adenine dinucleotide phosphate (NADPH) + Oxygen + 2-Polyprenyl-3-methyl-6-methoxy-1,4-benzoquinone => H2O + Nicotinamide adenine dinucleotide phosphate (NADP) + 2-Demethylmenaquinone  (cytoplasm)

74. S-adenosyl-L-methione:demethylmenaquinone methyltransferase, EC 2.1.1.163
   S-Adenosyl-L-methionine (SAM) + 2-Demethylmenaquinone <=> S-Adenosyl-L-homocysteine + Menaquinone  (cytoplasm)
   Genes: TTC1503

75. protoporphyrinogen IX dehydrogenase (menaquinone), EC 1.3.5.3
   3 Menaquinone + Protoporphyrinogen IX => Protoporphyrin IX + 3 Menaquinol  (cytoplasm)

76. Magnesium-protoporphyrin IX chelatase, EC 6.6.1.1
   Adenosine 5'-triphosphate (ATP) + H2O + Protoporphyrin IX + Magnesium => Adenosine 5'-diphosphate (ADP) + Orthophosphate + 3 Hydron + Magnesium protoporphyrin  (cytoplasm)
   Genes: TTC0268

77. ATP:cobinamide Cobeta-adenosyltransferase, EC 2.5.1.17
   Adenosine 5'-triphosphate (ATP) + Hydron + Cobinamide <=> Triphosphate + Adenosyl cobinamide  (cytoplasm)
   Genes: TT_P0002

78. nicotinate-nucleotide adenylyltransferase, EC 2.7.7.18
   Adenosine 5'-triphosphate (ATP) + Hydron + Nicotinate D-ribonucleotide <=> Diphosphate + Deamino-NAD+  (cytoplasm)
   Genes: TTC1421

79. NH(3)-dependent NAD(+) synthetase, EC 6.3.5.1
   L-Glutamine + Adenosine 5'-triphosphate (ATP) + H2O + Deamino-NAD+ => L-Glutamate + Diphosphate + Hydron + Nicotinamide adenine dinucleotide (NAD) + Adenosine 5'-monophosphate (AMP)  (cytoplasm)
   Genes: TTC1538

80. thiosulfate sulfurtransferase, EC 2.8.1.-
   Reduced thioredoxin + Thiosulfate <=> Hydron + Oxidized thioredoxin + Hydrogen sulfide + Sulfite  (cytoplasm)
   Genes: TTC0666 or TTC1258 or TTC0155

81. formate dehydrogenase, EC 1.2.1.43, 1.2.1.2
   Hydron + CO2 + Reduced nicotinamide adenine dinucleotide phosphate (NADPH) <=> Nicotinamide adenine dinucleotide phosphate (NADP) + Formate  (cytoplasm)
   Genes: TT_P0138

82. dihydrofolate reductase, EC 1.5.1.3
   Hydron + Reduced nicotinamide adenine dinucleotide phosphate (NADPH) + Dihydrofolate => Nicotinamide adenine dinucleotide phosphate (NADP) + 5,6,7,8-Tetrahydrofolate  (cytoplasm)

83. methylenetetrahydrofolate reductase (ferredoxin), EC 1.5.7.1
   2 Hydron + 5,10-Methylenetetrahydrofolate + 2 Reduced ferredoxin => 5-Methyltetrahydrofolate + 2 Oxidized ferredoxin  (cytoplasm)
   Genes: TTC1656

84. coproporphyrinogen oxidase, EC 1.3.3.3
   2 Hydron + Oxygen + Coproporphyrinogen III => 2 H2O + 2 CO2 + Protoporphyrinogen IX  (cytoplasm)

85. 7,8-dihydropteroate:L-glutamate ligase (ADP-forming), EC 6.3.2.17
   L-Glutamate + Adenosine 5'-triphosphate (ATP) + Dihydropteroate => Adenosine 5'-diphosphate (ADP) + Orthophosphate + Hydron + Dihydrofolate  (cytoplasm)
   Genes: TTC0975 or TTC1640

86. 2-Phospho-4-(cytidine 5'-diphospho)-2-C-methyl-D-erythritol CMP-lyase (cyclizing), EC 4.6.1.12
   2-Phospho-4-(cytidine 5'-diphospho)-2-C-methyl-D-erythritol => Cytidine-5'-monophosphate (CMP) + 2-C-Methyl-D-erythritol 2,4-cyclodiphosphate  (cytoplasm)
   Genes: TTC1438

87. N-Ribosylnicotinamide:orthophosphate ribosyltransferase, EC 2.4.2.1
   Orthophosphate + N-Ribosylnicotinamide <=> D-Ribose 1-phosphate + Nicotinamide  (cytoplasm)
   Genes: TTC0194 or TTC1070

88. nicotinamidase, EC 3.5.1.19
   H2O + Nicotinamide => Ammonia + Nicotinate  (cytoplasm)
   Genes: TTC1446

89. ATP:pantothenate 4'-phosphotransferase, EC 2.7.1.33
   Adenosine 5'-triphosphate (ATP) + (R)-Pantothenate => Adenosine 5'-diphosphate (ADP) + Hydron + (R)-4'-Phosphopantothenate  (cytoplasm)
   Genes: TTC1008

90. (R)-4'-Phosphopantothenate:L-cysteine ligase, EC 6.3.2.5
   L-Cysteine + Cytidine 5'-triphosphate (CTP) + (R)-4'-Phosphopantothenate => Diphosphate + Hydron + Cytidine-5'-monophosphate (CMP) + (R)-4'-Phosphopantothenoyl-L-cysteine  (cytoplasm)
   Genes: TTC1195

91. Thiamin diphosphate phosphohydrolase, EC 3.6.1.6
   H2O + Thiamine diphosphate (ThPP) => Orthophosphate + Hydron + Thiamine monophosphate (TMP)  (cytoplasm)

92. (1R,6R)-6-hydroxy-2-succinylcyclohexa-2,4-diene-1-carboxylate hydrolyase (2- succinylbenzoate-forming), EC 4.2.1.113
   (1R,6R)-6-Hydroxy-2-succinylcyclohexa-2,4-diene-1-carboxylate (SHCHC) => H2O + 2-Succinylbenzoate  (cytoplasm)
   Genes: TTC0519

93. L-cysteine:[ThiI] sulfurtransferase, EC 2.8.1.7
   L-Cysteine + Thiamine biosynthesis intermediate 2 => L-Alanine + [Enzyme]-S-sulfanylcysteine  (cytoplasm)
   Genes: TTC0087 or TTC1373

94. ATP:4-amino-5-hydroxymethyl-2-methylpyrimidine 5-phosphotransferase, EC 2.7.1.49
   Adenosine 5'-triphosphate (ATP) + Toxopyrimidine => Adenosine 5'-diphosphate (ADP) + Hydron + 4-Amino-2-methyl-5-phosphomethylpyrimidine, 4-Amino-5-phosphomethyl-2- methylpyrimidine  (cytoplasm)
   Genes: TTC0321

95. ATP:4-amino-2-methyl-5-phosphomethylpyrimidine phosphotransferase, EC 2.7.4.7
   Adenosine 5'-triphosphate (ATP) + 4-Amino-2-methyl-5-phosphomethylpyrimidine, 4-Amino-5-phosphomethyl-2- methylpyrimidine => Adenosine 5'-diphosphate (ADP) + 2-Methyl-4-amino-5-hydroxymethylpyrimidine diphosphate  (cytoplasm)
   Genes: TTC0321

96. Glycine oxidase
   Glycine + Oxygen => Hydron + Hydrogen peroxide + 2-iminoacetate  (cytoplasm)
   Genes: TTC0318

97. D-ribulose 5-phosphate formate-lyase (L-3,4-dihydroxybutan-2-one 4-phosphate-forming), EC 4.1.99.12
   D-Ribulose 5-phosphate => Hydron + Formate + 3,4-Dihydroxy-2-butanone 4-phosphate  (cytoplasm)
   Genes: TTC0697

98. GTP 7,8-8,9-dihydrolase (diphosphate-forming), EC 3.5.4.25
   Guanosine 5'-triphosphate (GTP) + 3 H2O => Diphosphate + 2 Hydron + Formate + 2,5-Diamino-6-(5'-phosphoribosylamino)-4-pyrimidineone  (cytoplasm)
   Genes: TTC0697

99. O-Phospho-4-hydroxy-L-threonine phospho-lyase (adding water), EC 4.2.3.1
   H2O + O-Phospho-4-hydroxy-L-threonine => Orthophosphate + 4-Hydroxy-L-threonine  (cytoplasm)
   Genes: TTC0117

100. L-aspartate:oxygen oxidoreductase, EC 1.4.3.16
   L-Aspartate + Oxygen => Hydron + Hydrogen peroxide + Iminoaspartate  (cytoplasm)
   Genes: TTC0619

101. glycerone phosphate:iminosuccinate alkyltransferase (cyclizing), EC 2.5.1.72
   Dihydroxyacetone phosphate + Iminoaspartate => Orthophosphate + 2 H2O + Quinolinate  (cytoplasm)
   Genes: TTC0620

102. dethiobiotin:sulfur sulfurtransferase, EC 2.8.1.6
   2 S-Adenosyl-L-methionine (SAM) + Dethiobiotin + Sulfur => 2 L-Methionine + Hydron + Biotin + 2 5'-Deoxyadenosine  (cytoplasm)
   Genes: TTC0242

103. biotin:CoA ligase (AMP-forming), EC 6.3.4.15
   Adenosine 5'-triphosphate (ATP) + Biotin => Diphosphate + Biotinyl-5'-AMP  (cytoplasm)
   Genes: TTC1761

104. Biotinyl-5'-AMP:apo-[carboxylase] ligase (AMP-forming), EC 6.3.4.15
   Biotinyl-5'-AMP + Apo-[carboxylase] => Adenosine 5'-monophosphate (AMP) + Holo-[carboxylase]  (cytoplasm)
   Genes: TTC1761

105. GTP 8,9-hydrolase, EC 3.5.4.16
   Guanosine 5'-triphosphate (GTP) + H2O => Formamidopyrimidine nucleoside triphosphate  (cytoplasm)
   Genes: TTC1517

106. formamidopyrimidine nucleoside triphosphate amidohydrolase, EC 3.5.4.16
   H2O + Formamidopyrimidine nucleoside triphosphate => Formate + 2,5-Diaminopyrimidine nucleoside triphosphate  (cytoplasm)
   Genes: TTC1517

107. 2,5-Diaminopyrimidine nucleoside triphosphate mutase, EC 3.5.4.16
   2,5-Diaminopyrimidine nucleoside triphosphate => 2,5-Diamino-6-(5'-triphosphoryl-3',4'-trihydroxy- 2'-oxopentyl)- amino-4-oxopyrimidine  (cytoplasm)
   Genes: TTC1517

108. 2-Amino-4-hydroxy-6-(erythro-1,2,3-trihydroxypropyl) dihydropteridine triphosphate hydrolase, EC 3.5.4.16
   2,5-Diamino-6-(5'-triphosphoryl-3',4'-trihydroxy- 2'-oxopentyl)- amino-4-oxopyrimidine => H2O + 2-Amino-4-hydroxy-6-(erythro-1,2,3- trihydroxypropyl)dihydropteridine triphosphate  (cytoplasm)
   Genes: TTC1517

109. 2-Amino-4-hydroxy-6-(erythro-1,2,3-trihydroxypropyl) dihydropteridine triphosphate phosphohydrolase (alkaline optimum), EC 3.1.3.1
   3 H2O + 2-Amino-4-hydroxy-6-(erythro-1,2,3- trihydroxypropyl)dihydropteridine triphosphate => 3 Orthophosphate + 2 Hydron + Dihydroneopterin, 7,8-Dihydroneopterin  (cytoplasm)
   Genes: TT_P0024

110. 2-amino-4-hydroxy-6-(D-erythro-1,2,3-trihydroxypropyl)-7,8-dihydropteridine glycolaldehyde-lyase, EC 4.1.2.25
   Dihydroneopterin, 7,8-Dihydroneopterin => Hydron + Glycolaldehyde + 2-Amino-4-hydroxy-6-hydroxymethyl-7,8-dihydropteridine  (cytoplasm)
   Genes: TTC1796

111. ATP:2-amino-4-hydroxy-6-hydroxymethyl-7,8-dihydropteridine 6'- pyrophosphotransferase, EC 2.7.6.3
   Adenosine 5'-triphosphate (ATP) + 2-Amino-4-hydroxy-6-hydroxymethyl-7,8-dihydropteridine => Hydron + Adenosine 5'-monophosphate (AMP) + 2-Amino-7,8-dihydro-4-hydroxy-6-(diphosphooxymethyl)pteridine  (cytoplasm)
   Genes: TTC1387

112. 2-amino-4-hydroxy-6-hydroxymethyl-7,8-dihydropteridine-diphosphate:4-aminobenzoate 2- amino-4-hydroxydihydropteridine-6-methenyltransferase, EC 2.5.1.15
   2-Amino-7,8-dihydro-4-hydroxy-6-(diphosphooxymethyl)pteridine + p-Aminobenzoate => Diphosphate + Dihydropteroate  (cytoplasm)
   Genes: TTC1795

113. 2-amino-4-hydroxy-6-hydroxymethyl-7,8-dihydropteridine:4-aminobenzoate 2-amino-4- hydroxydihydropteridine-6-methenyltransferase, EC 2.5.1.15
   2-Amino-4-hydroxy-6-hydroxymethyl-7,8-dihydropteridine + p-Aminobenzoate => H2O + Dihydropteroate  (cytoplasm)
   Genes: TTC1795

114. (S)-4-Amino-5-oxopentanoate 4,5-aminomutase, EC 5.4.3.8
   L-Glutamate 1-semialdehyde <=> 5-Aminolevulinate  (cytoplasm)
   Genes: TTC0564

115. 5-aminolevulinate hydro-lyase (adding 5-aminolevulinate and cyclizing, EC 4.2.1.24
   2 5-Aminolevulinate => 2 H2O + Hydron + Porphobilinogen  (cytoplasm)
   Genes: TTC1234

116. porphobilinogen:(4-[2-carboxyethyl]-3-[carboxymethyl]pyrrol-2-yl)methyltransferase (hydrolysing), EC 2.5.1.61
   H2O + 4 Porphobilinogen => 4 Ammonia + Hydroxymethylbilane  (cytoplasm)
   Genes: TTC1638

117. Hydroxymethylbilane hydro-lyase(cyclizing), EC 4.2.1.75
   Hydroxymethylbilane => H2O + Uroporphyrinogen III  (cytoplasm)
   Genes: TTC0312 or TTC1143

118. S-adenosyl-L-methionine:uroporphyrin-III C-methyltransferase, EC 2.1.1.107
   2 S-Adenosyl-L-methionine (SAM) + Uroporphyrinogen III => Hydron + 2 S-Adenosyl-L-homocysteine + Precorrin 2  (cytoplasm)
   Genes: TTC0308 or TT_P0017

119. S-Adenosyl-L-methionine:uroporphyrin-III C-methyltransferase, EC 1.3.1.76
   Nicotinamide adenine dinucleotide (NAD) + Precorrin 2 => Hydron + Nicotinamide adenine dinucleotide (NADH) + Sirohydrochlorin  (cytoplasm)
   Genes: TTC0311

120. S-Adenosyl-L-methionine:uroporphyrin-III C-methyltransferase, EC 4.99.1.4
   Ferrous ion + Sirohydrochlorin => 3 Hydron + Siroheme  (cytoplasm)
   Genes: TTC0311

121. S-adenosyl-L-methionine:precorrin-4 C20-methyltransferase, EC 2.1.1.130
   S-Adenosyl-L-methionine (SAM) + Precorrin 2 => Hydron + S-Adenosyl-L-homocysteine + Precorrin 3A  (cytoplasm)
   Genes: TT_P0011

122. S-adenosyl-L-methionine:cobalt-factor-II C20-methyltransferase, EC 2.1.1.151
   S-Adenosyl-L-methionine (SAM) + Cobalt-sirohydrochlorin => S-Adenosyl-L-homocysteine + Cobalt-factor III  (cytoplasm)
   Genes: TT_P0011

123. S-adenosyl-L-methionine:precorrin-3B C17-methyltransferase, EC 2.1.1.131
   S-Adenosyl-L-methionine (SAM) + Precorrin 3B => 2 Hydron + S-Adenosyl-L-homocysteine + Precorrin 4  (cytoplasm)
   Genes: TT_P0013

124. S-adenosyl-L-methionine:precorrin-4 C11 methyltransferase, EC 2.1.1.133
   S-Adenosyl-L-methionine (SAM) + Precorrin 4 => Hydron + S-Adenosyl-L-homocysteine + Precorrin 5  (cytoplasm)
   Genes: TT_P0012

125. S-Adenosyl-L-methionine:1-precorrin-6Y C5,15-methyltransferase (C-12-decarboxylating), EC 2.1.1.132
   2 S-Adenosyl-L-methionine (SAM) + Precorrin 6B => 2 Hydron + CO2 + 2 S-Adenosyl-L-homocysteine + Precorrin 8  (cytoplasm)
   Genes: TT_P0010

126. precorrin-8X methylmutase, EC 5.4.1.2
   Precorrin 8 => Hydrogenobyrinate  (cytoplasm)
   Genes: TT_P0009

127. cobyrinic acid A,C-diamide synthase, EC 6.3.5.9
   2 L-Glutamine + 2 Adenosine 5'-triphosphate (ATP) + 2 H2O + Hydrogenobyrinate => 2 L-Glutamate + 2 Adenosine 5'-diphosphate (ADP) + 2 Orthophosphate + 2 Hydron + Hydrogenobyrinate diamide  (cytoplasm)
   Genes: TT_P0001

128. Cobalt synthesis, EC 6.6.1.2
   Adenosine 5'-triphosphate (ATP) + H2O + Hydrogenobyrinate diamide + Cobalt => Adenosine 5'-diphosphate (ADP) + Orthophosphate + 3 Hydron + Cob(II)yrinate diamide  (cytoplasm)

129. precorrin-8X methylmutase, EC 5.4.1.2
   Cobalt-precorrin 8 => Cobyrinate  (cytoplasm)
   Genes: TT_P0009

130. cobyrinate:L-glutamine amido-ligase (ADP-forming), EC 6.3.5.11
   2 L-Glutamine + 2 Adenosine 5'-triphosphate (ATP) + 2 H2O + Cobyrinate => 2 L-Glutamate + 2 Adenosine 5'-diphosphate (ADP) + 2 Orthophosphate + 3 Hydron + Cob(II)yrinate diamide  (cytoplasm)
   Genes: TT_P0001

131. NAD+ kinase, EC 2.7.1.23
   Adenosine 5'-triphosphate (ATP) + Nicotinamide adenine dinucleotide (NAD) => Adenosine 5'-diphosphate (ADP) + Hydron + Nicotinamide adenine dinucleotide phosphate (NADP)  (cytoplasm)

132. acid phosphatase, EC 3.1.3.2
   H2O + Nicotinamide adenine dinucleotide phosphate (NADP) => Orthophosphate + Nicotinamide adenine dinucleotide (NAD)  (cytoplasm)
   Genes: TTC1252

133. NAD+ diphosphatase, EC 3.6.1.22
   H2O + Nicotinamide adenine dinucleotide (NAD) => 2 Hydron + Adenosine 5'-monophosphate (AMP) + Nicotinamide mononucleotide  (cytoplasm)
   Genes: TTC0964

134. Nicotinamide ribonucleotide phosphohydrolase, EC 3.1.3.5
   H2O + Nicotinamide mononucleotide => Orthophosphate + N-Ribosylnicotinamide  (cytoplasm)
   Genes: TTC0964 or TTC1625 or TT_P0028

135. NMN nucleosidase, EC 3.2.2.14
   H2O + Nicotinamide mononucleotide => Hydron + D-Ribose 5-phosphate + Nicotinamide  (cytoplasm)

136. nicotinamide-nucleotide amidase, EC 3.5.1.42
   H2O + Nicotinamide mononucleotide => Hydron + Ammonia + Nicotinate D-ribonucleotide  (cytoplasm)
   Genes: TTC1468

137. NAD+ nucleosidase, EC 3.2.2.5
   H2O + Nicotinamide adenine dinucleotide (NAD) => Hydron + ADP-D-ribose + Nicotinamide  (cytoplasm)

138. 2-oxoacid-ferredoxin oxidoreductase, EC 1.2.7.2
   CO2 + Propanoyl-CoA + Reduced ferredoxin => Coenzyme A (CoA) + alpha-Ketobutyric acid + Oxidized ferredoxin  (cytoplasm)
   Genes: TTC1591

139. aminodeoxychorismate synthase, EC 2.6.1.85
   L-Glutamine + Chorismate => L-Glutamate + (2S)-2-Amino-4-deoxychorismate  (cytoplasm)
   Genes: TTC0355

140. 4-amino-4-deoxychorismate lyase, EC 4.1.3.38
   (2S)-2-Amino-4-deoxychorismate => Hydron + Pyruvate + p-Aminobenzoate  (cytoplasm)
   Genes: TTC1477

Genes: TTC1291, TTC0240, TTC1553, TTC1503, TTC0519, TTC0241, TTC1416, TTC0087, TTC1373, TTC0321, TTC0315, TTC0056, TTC0318, TTC0317, TTC0697, TTC0699, TTC0159, TTC1252, TT_P0005, TTC1647, TTC0117, TTC0252, TTC0194, TTC1070, TTC0964, TTC1625, TT_P0028, TTC0621, TTC1421, TTC1538, TTC0619, TTC0620, TTC1711, TTC0242, TTC1761, TTC0850, TTC0871, TTC0039, TTC1008, TTC1195, TTC0560, TTC0557, TTC1517, TT_P0024, TTC1796, TTC1387, TTC1795, TTC0975, TTC1640, TTC1614, TTC0504, TTC1815, TTC1816, TTC1438, TTC1677, TTC1983, TTC1551, TTC1986, TT_P0067, TTC0228, TTC0232, TTC1234, TTC1638, TTC0312, TTC1143, TTC0123, TTC0230, TTC0231, TTC0564, TTC0308, TT_P0017, TTC0268, TTC0311, TT_P0011, TT_P0013, TT_P0012, TT_P0010, TT_P0009, TT_P0001, TT_P0023, TT_P0002, TT_P0019, TT_P0004, TTC0698, TTC1446, TTC1468, TTC0666, TTC1258, TTC0155, TT_P0138, TTC1707, TTC1591, TTC1656, TTC0052, TTC1829, TT_P0018, TTC0355, TTC1477

Subsystem: Cofactor and Prosthetic Group Biosynthesis